Organism: Homo sapiens
Specific function: May be involved in zinc transport out of the cell.

Pathways
Mineral absorption (map04978)

Gene Ontology
Biological process: negative regulation of zinc ion transmembrane import; negative regulation of neurotransmitter secretion; negative regulation of calcium ion import; detoxification of cadmium ion; cadmium ion transmembrane transport; zinc ion transport; cellular zinc ion homeostasis; cellular calcium ion homeostasis; in utero embryonic development; calcium ion import
Cellular component: T-tubule; integral to membrane
Molecular function: zinc ion transmembrane transporter activity; calcium channel inhibitor activity

Protein: Zinc transporter 1 (gene SLC30A1, UniProt Q9Y6M5, HMDBP12036, locus 1q32.3); also called ZnT-1, Solute carrier family 30 member 1